Glycolysis in Finegoldia magna (strain ATCC 29328 / DSM 20472 / WAL 2508) (Peptostreptococcus magnus)

Class: Carbohydrate degradation

Sub-pathway: D-glyceraldehyde 3-phosphate and glycerone phosphate from D-glucose
Step 3 of 4: ATP-dependent 6-phosphofructokinase, gene pfkA (FMG_1002), UniProt B0S230, EC 2.7.1.11
  beta-D-fructose 6-phosphate + ATP = beta-D-fructose 1,6-bisphosphate + ADP + H(+) [RHEA:16109]
  Cofactors: Mg(2+)
  Regulation: Allosterically activated by ADP and other diphosphonucleosides, and allosterically inhibited by phosphoenolpyruvate.
  Location: Cytoplasm
  Evidence for the pathway: by sequence model

Sub-pathway: D-glyceraldehyde 3-phosphate from glycerone phosphate
Step 1 of 1: Triosephosphate isomerase, gene tpiA (FMG_0791), UniProt B0S1G9, EC 5.3.1.1
  D-glyceraldehyde 3-phosphate = dihydroxyacetone phosphate [RHEA:18585]
  Location: Cytoplasm
  Evidence for the pathway: by sequence model

Sub-pathway: pyruvate from D-glyceraldehyde 3-phosphate
Step 2 of 5: Phosphoglycerate kinase, gene pgk (FMG_0792), UniProt B0S1H0, EC 2.7.2.3
  (2R)-3-phosphoglycerate + ATP = (2R)-3-phospho-glyceroyl phosphate + ADP [RHEA:14801]
  Location: Cytoplasm
  Evidence for the pathway: by sequence model
Step 4 of 5: Enolase, gene eno (FMG_0789), UniProt B0S1G7, EC 4.2.1.11
  (2R)-2-phosphoglycerate = phosphoenolpyruvate + H2O [RHEA:10164]
  Cofactors: Mg(2+)
  Location: Cytoplasm. Secreted. Cell surface
  Evidence for the pathway: by sequence model
